Organism: Homo sapiens
Source: CollecTRI
Content: signed transcription factor to target gene interactions collected from curated and text-mined resources

Activated targets (1):
- JUN (Jun proto-oncogene, AP-1 transcription factor subunit): GOA; PMID 23077300

Transcription factor: TRIM8 (tripartite motif containing 8)
